# (25R)-3-oxocholest-4-en-26-oate:CoA ligase (AMP-forming)
KEGG reaction R13461

Equation:
(25R)-3-Oxocholest-4-en-26-oate + ATP + CoA <=> (25R)-3-Oxocholest-4-en-26-oyl-CoA + AMP + Diphosphate

Compounds:
- ATP (C00002, C10H16N5O13P3)
- CoA (C00010, C21H36N7O16P3S)
- Diphosphate (C00013, H4P2O7)
- AMP (C00020, C10H14N5O7P)
- (25R)-3-Oxocholest-4-en-26-oate (C20839, C27H42O3)
- (25R)-3-Oxocholest-4-en-26-oyl-CoA (C23011)

Substrate-product pairs:
- (25R)-3-Oxocholest-4-en-26-oate / (25R)-3-Oxocholest-4-en-26-oyl-CoA (RC00137)

Pathways:
- Steroid degradation (map00984)
- Microbial metabolism in diverse environments (map01120)

Enzymes:
- 3-oxocholest-4-en-26-oate---CoA ligase (EC 6.2.1.42)

Orthologs:
- 3-oxocholest-4-en-26-oate---CoA ligase (fadD19, K18688)

References:
- Yang M et al. Unraveling Cholesterol Catabolism in Mycobacterium tuberculosis: ChsE4-ChsE5 alpha2beta2 Acyl-CoA Dehydrogenase Initiates beta-Oxidation of 3-Oxo-cholest-4-en-26-oyl CoA. ACS Infect Dis 1:110-125 (2015) PMID:26161441
- Yuan T et al. Enzymatic beta-Oxidation of the Cholesterol Side Chain in Mycobacterium tuberculosis  Bifurcates Stereospecifically at Hydration of 3-Oxo-cholest-4,22-dien-24-oyl-CoA. ACS Infect Dis 7:1739-1751 (2021) PMID:33826843
